hsa-miR-452-3p
Mus musculus, miRTarBase

Content: experimentally tested microRNA to target interactions; genes are those of the organism named

Weak evidence from HITS-CLIP聽, PMID 24038734 (1):
- Rab1a (RAB1A, member RAS oncogene family)
